A human gene variant entry

Variations:
- Allelic loss on 3p

This variant is VHL loss.
KEGG variant 7428v1, Homo sapiens
Type: 
Gene: VHL  von Hippel-Lindau tumor suppressor

References:
- Hakimi AA et al. A clear picture of renal cell carcinoma. Nat Genet 45:849-50 (2013) doi:10.1038/ng.2708
- Dalgliesh GL et al. Systematic sequencing of renal carcinoma reveals inactivation of histone modifying genes. Nature 463:360-3 (2010) doi:10.1038/nature08672
